Pathway figure: NFKB/leukemia inhibitory factor/STAT3 signaling pathway in antibody-mediated suppression of Sindbis virus replication in neurons
Paper: The NF-κB/leukemia inhibitory factor/STAT3 signaling pathway in antibody-mediated suppression of Sindbis virus replication in neurons. Jane X. Yeh, et al. Proc Natl Acad Sci U S A. 2020 Nov 17;117(46):29035-29045. PMC7682347, F7
Possible Homo sapiens genes, matched automatically to the figure's text: LIF, LIFR, STAT3

Caption: Model of antibody-induced intracellular signaling that leads to the host antiviral response. Because SINV buds from the plasma membrane, SINV E2 glycoprotein is present in high concentrations on the surface of infected neurons. Bivalent antibody binding of SINV E2 results in cross-linking of E2 molecules that induces rapid transient canonical NF-κB pathway activation. NF-κB induces expression of the IL-6 family cytokine LIF that, in turn, acts in a paracrine and/or autocrine manner to induce sustained, protective STAT3 pathway activation. Antibody cross-linking of E2 also results in the aggregation of surface LIFR that amplifies the effects of LIF binding in infected neurons.
